Pathway: biotin biosynthesis
Organism: Geobacillus thermodenitrificans (strain NG80-2)

Class: Cofactor biosynthesis

Sub-pathway: biotin from 7,8-diaminononanoate
Step 2 of 2: Biotin synthase, gene bioB (GTNG_1418), UniProt A4IN84, EC 2.8.1.6
  (4R,5S)-dethiobiotin + (sulfur carrier)-SH + 2 reduced [2Fe-2S]-[ferredoxin] + 2 S-adenosyl-L-methionine = (sulfur carrier)-H + biotin + 2 5'-deoxyadenosine + 2 L-methionine + 2 oxidized [2Fe-2S]-[ferredoxin] [RHEA:22060]
  Cofactors: [4Fe-4S] cluster, [2Fe-2S] cluster
  Evidence for the pathway: by sequence model
